Innate B cell-stimulating signals in the spleen
Regulation of frontline antibody responses by innate immune signals. Alejo Chorny, et al. Immunol Res. ;54(1-3):4-13. PMC3399021, F1

Innate B cell-stimulating signals in the spleen. Canonical neutrophils (NC cells) colonize peri-MZ areas of the spleen under homeostatic conditions via a non-inflammatory pathway. NC cells acquire a distinct phenotype and B cell-helper function in response to splenic signals such as IL-10 from sinusoidal endothelial cells and macrophages. The resulting NBH cells form MZ B cell-interacting NET-like structures to elicit CSR, SHM as well as IgM, IgG, and IgA production via a mechanism involving the cytokines BAFF, APRIL, and IL-21
